Type: complex
Organism: Homo sapiens

Curated causal relations that act on it:
1. MCU (Calcium uniporter protein, mitochondrial) is a component of [this complex].
  Evidence (PMID 32315830; Homo sapiens): MCU is a Ca2+-selective channel that mediates mitochondrial Ca2+ influx. The human channel contains tetrameric pore-forming MCU, regulatory subunits MICU1/2, and EMRE that is required both for channel function and MICU1/2-mediated Ca2+ regulation.
2. MCUB (Calcium uniporter regulatory subunit MCUb, mitochondrial) is a component of [this complex].
  Evidence (PMID 32315830; Homo sapiens): MCU is a Ca2+-selective channel that mediates mitochondrial Ca2+ influx. The human channel contains tetrameric pore-forming MCU, regulatory subunits MICU1/2, and EMRE that is required both for channel function and MICU1/2-mediated Ca2+ regulation.
3. MICU1 (Calcium uptake protein 1, mitochondrial) is a component of [this complex].
  Evidence (PMID 32315830; Homo sapiens): MCU is a Ca2+-selective channel that mediates mitochondrial Ca2+ influx. The human channel contains tetrameric pore-forming MCU, regulatory subunits MICU1/2, and EMRE that is required both for channel function and MICU1/2-mediated Ca2+ regulation.
4. MICU2 (Calcium uptake protein 2, mitochondrial) is a component of [this complex].
  Evidence (PMID 32315830; Homo sapiens): MCU is a Ca2+-selective channel that mediates mitochondrial Ca2+ influx. The human channel contains tetrameric pore-forming MCU, regulatory subunits MICU1/2, and EMRE that is required both for channel function and MICU1/2-mediated Ca2+ regulation.
5. SMDT1 (Essential MCU regulator, mitochondrial) is a component of [this complex].
  Evidence (PMID 32315830; Homo sapiens): MCU is a Ca2+-selective channel that mediates mitochondrial Ca2+ influx. The human channel contains tetrameric pore-forming MCU, regulatory subunits MICU1/2, and EMRE that is required both for channel function and MICU1/2-mediated Ca2+ regulation.

Regulated entity: MCU_MICUB_variant
Identifier: SIGNOR-C499
Members: MICU2, MCU, MICU1, SMDT1, MCUB